3-Hydroxylidocaine
KEGG compound C16560

[Properties]
- Formula: C14H22N2O2
- Exact mass: 250.1681
- Mol weight: 250.34

[Reactions]
- Lidocaine + NADPH + Oxygen + H+ <=> 3-Hydroxylidocaine + NADP+ + H2O (R08294, EC 1.14.14.1, 1.14.14.-)
- 3-Hydroxylidocaine <=> 3-Hydroxymonoethylglycinexylidide (R08297)

[Pathways]
- Drug metabolism - cytochrome P450 (map00982)

[Cross-references]
- CAS: 34604-55-2
- PubChem: 51090889
- ChEBI: 80567
- J-GLOBAL: J356.053H
